Organism: Escherichia coli str. K-12 substr. MG1655
Source: Abasy Atlas (part 2 of 3)

- accC (b3256), AccC: strong evidence
- accB (b3255), biotin carboxyl carrier protein: strong evidence
- yjeV (b4670), small protein: strong evidence
- intS (b2349), CPS-53 (KpLE1) prophage; prophage CPS-53 integrase: strong evidence
- pnp (b3164), polynucleotide phosphorylase monomer: strong evidence
- serC (b0907), phosphoserine/phosphohydroxythreonine aminotransferase: strong evidence
- serA (b2913), phosphoglycerate dehydrogenase: strong evidence
- copA (b0484), Cu+ efflux ATPase: strong evidence
- alaE (b2670), L-alanine exporter: strong evidence
- aroA (b0908), 3-phosphoshikimate-1-carboxyvinyltransferase: strong evidence
- aroB (b3389), 3-dehydroquinate synthase: strong evidence
- yqhD (b3011), NADPH-dependent aldehyde reductase: strong evidence
- yoeB (b4539), toxin of the YoeB-YefM toxin-antitoxin pair: strong evidence
- rcnR (b2105), RcnR DNA-binding transcriptional repressor: strong evidence
- rnlA (b2630), CP4-57 prophage; RNase LS, toxin of the RnlAB toxin-antitoxin system: strong evidence
- rnlB (b2631), CP4-57 prophage; antitoxin of the RnlA-RnlB toxin-antitoxin system: strong evidence
- flhE (b1878), flagellar protein: strong evidence
- rcnB (b2107), periplasmic protein involved in nickel/cobalt efflux: strong evidence
- rcnA (b2106), Ni2+ / Co2+ efflux transporter: strong evidence
- sulA (b0958), SOS cell division inhibitor: strong evidence
- gyrB (b3699), DNA gyrase, subunit B: strong evidence
- gyrA (b2231), DNA gyrase, subunit A: strong evidence
- sohB (b1272), predicted inner membrane peptidase: strong evidence
- ykgR (b4671), small membrane protein: strong evidence
- yigB (b3812), 5-amino-6-(5-phospho-D-ribitylamino)uracil phosphatase: strong evidence
- yigA (b3810), conserved protein: strong evidence
- betT (b0314), choline:H+ symporter: strong evidence
- mrp (b2113), putative ATPase: strong evidence
- betB (b0312), BetB: strong evidence
- betA (b0311), choline dehydrogenase: strong evidence
- tfaQ (b1546), Qin prophage; predicted tail fibre assembly protein: weak evidence
- betI (b0313), BetI DNA-binding transcriptional repressor: strong evidence
- ykgM (b0296), predicted ribosomal protein: weak evidence
- ykgO (b4506), predicted ribosomal protein: weak evidence
- grxC (b3610), reduced glutaredoxin 3: strong evidence
- grxB (b1064), reduced glutaredoxin 2: weak evidence
- dicB (b1575), Qin prophage; cell division inhibition protein: weak evidence
- dicC (b1569), Qin prophage; DNA-binding transcriptional regulator for DicB: strong evidence
- grxD (b1654), glutaredoxin 4: weak evidence
- shoB (b4687), toxic peptide ShoB: strong evidence
- poxB (b0871), pyruvate oxidase monomer: strong evidence
- osmC (b1482), osmotically inducible peroxidase OsmC: strong evidence
- osmB (b1283), OsmB osmotically inducible lipoprotein: strong evidence
- b4270, tRNA-Leu: weak evidence
- leuC (b0072), LeuC: strong evidence
- leuA (b0074), 2-isopropylmalate synthase: strong evidence
- leuO (b0076), LeuO DNA-binding transcriptional dual regulator: strong evidence
- leuL (b0075), leu operon leader peptide: strong evidence
- osmY (b4376), hyperosmotically inducible periplasmic protein: strong evidence
- asnC (b3743), AsnC: strong evidence
- asnA (b3744), AsnA: strong evidence
- b1954, ncRNA: strong evidence
- dksA (b0145), RNA polymerase-binding transcription factor DksA: strong evidence
- hisF (b2025), imidazole glycerol phosphate synthase, HisF subunit: strong evidence
- hisA (b2024), N-(5'-phospho-L-ribosyl-formimino)-5-amino-1-(5'-phosphoribosyl)-4-imidazolecarboxamide isomerase: strong evidence
- hisB (b2022), imidazoleglycerol-phosphate dehydratase/histidinol-phosphatase: strong evidence
- hisM (b2307), lysine/arginine/ornithine ABC transporter / histidine ABC transporter - membrane subunit: strong evidence
- hisH (b2023), imidazole glycerol phosphate synthase, HisH subunit: strong evidence
- hisI (b2026), phosphoribosyl-AMP cyclohydrolase/phosphoribosyl-ATP pyrophosphatase: strong evidence
- hisJ (b2309), histidine ABC transporter - periplasmic binding protein: strong evidence
- hisP (b2306), lysine / arginine / ornithine ABC transporter / histidine ABC transporter - ATP binding subunit: strong evidence
- hisQ (b2308), lysine / arginine / ornithine ABC transporter / histidine ABC transporter - membrane subunit: strong evidence
- hisS (b2514), histidyl-tRNA synthetase: strong evidence
- creB (b4398), CreB transcriptional regulator: weak evidence
- b0971, tRNA-Ser: strong evidence
- frsA (b0239), fermentation/respiration switch protein: strong evidence
- arfA (b4550), ribosome rescue factor: strong evidence
- hokD (b1562), Qin prophage; small toxic polypeptide: strong evidence
- manX (b1817), mannose PTS permease - ManX subunit: strong evidence
- manY (b1818), mannose PTS permease - ManY subunit: strong evidence
- manZ (b1819), mannose PTS permease - ManZ subunit: strong evidence
- manA (b1613), mannose-6-phosphate isomerase: strong evidence
- ccmH (b2194), CcmH: strong evidence
- b4698, ncRNA: strong evidence
- b4699, ncRNA: strong evidence
- ccmE (b2197), membrane anchored periplasmic heme chaperone CcmE: strong evidence
- ccmD (b2198), protoheme IX ABC transporter - membrane subunit CcmD: strong evidence
- ccmF (b2196), cytochrome c-type biogenesis protein: strong evidence
- ccmA (b2201), protoheme IX ABC transporter - ATP binding subunit: strong evidence
- ccmC (b2199), protoheme IX ABC transporter - membrane subunit CcmC: strong evidence
- ccmB (b2200), protoheme IX ABC transporter - membrane subunit CcmB: strong evidence
- gnsA (b4517), predicted regulator of phosphatidylethanolamine synthesis: strong evidence
- b4458, ncRNA: weak evidence
- b4454, ncRNA: strong evidence
- b4456, ncRNA: strong evidence
- lpxC (b0096), UDP-3-O-acyl-N-acetylglucosamine deacetylase: strong evidence
- b4451, ncRNA: strong evidence
- csiE (b2535), stationary phase inducible protein: strong evidence
- glcD (b2979), glycolate oxidase, predicted FAD-linked subunit: strong evidence
- glcE (b4468), glycolate oxidase, predicted FAD-binding subunit: strong evidence
- glcF (b4467), glycolate oxidase, predicted iron-sulfur subunit: strong evidence
- glcG (b2977), conserved protein: strong evidence
- lpxT (b2174), protein with low undecaprenyl pyrophosphate phosphatase activity: strong evidence
- glcA (b2975), glycolate / lactate:H+ symporter: strong evidence
- glcB (b2976), malate synthase G: strong evidence
- glcC (b2980), GlcC transcriptional dual regulator: strong evidence
- artQ (b0862), L-arginine ABC transporter - membrane subunit: strong evidence
- artP (b0864), L-arginine ABC transporter - ATP binding subunit: strong evidence
- marA (b1531), MarA DNA-binding transcriptional dual regulator: strong evidence
- marB (b1532), multiple antibiotic resistance protein: strong evidence
- acrZ (b0762), small membrane protein that interacts with the AcrAB-TolC multidrug efflux pump: strong evidence
- yajO (b0419), putative NAD(P)H-dependent xylose reductase: weak evidence
- b0205, 5S ribosomal RNA: strong evidence
- b0204, 23S ribosomal RNA: strong evidence
- acrA (b0463), AcrAB-TolC multidrug efflux system - membrane fusion protein: strong evidence
- rluA (b0058), 23S rRNA and tRNA pseudouridine synthase: strong evidence
- b0203, tRNA-Ala: strong evidence
- b0202, tRNA-Ile: strong evidence
- artI (b0863), periplasmic binding protein ArtI: strong evidence
- artJ (b0860), L-arginine ABC transporter - periplasmic binding protein: strong evidence
- artM (b0861), L-arginine ABC transporter - membrane subunit: strong evidence
- panB (b0134), 3-methyl-2-oxobutanoate hydroxymethyltransferase monomer: strong evidence
- cas1 (b2755), multifunctional nuclease: strong evidence
- polB (b0060), DNA polymerase II: weak evidence
- cas2 (b2754), predicted endoribonuclease: strong evidence
- lspA (b0027), prolipoprotein signal peptidase II: strong evidence
- yajG (b0434), predicted lipoprotein: strong evidence
- casE (b2756), crRNA endonuclease: strong evidence
- casD (b2757), Cascade subunit D: strong evidence
- casA (b2760), Cascade subunit A: strong evidence
- casC (b2758), Cascade subunit C: strong evidence
- casB (b2759), Cascade subunit B: strong evidence
- pcm (b2743), L-isoaspartate protein carboxylmethyltransferase type II: strong evidence
- gadB (b1493), glutamate decarboxylase B subunit: strong evidence
- nusB (b0416), transcription antitermination protein NusB: strong evidence
- yefM (b2017), YefM antitoxin of the YoeB-YefM toxin-antitoxin pair and DNA binding transcriptional repressor: strong evidence
- nusA (b3169), transcription termination/antitermination L factor: strong evidence
- pepA (b4260), aminopeptidase A/I: strong evidence
- pepD (b0237), peptidase D: strong evidence
- pepP (b2908), PepP: strong evidence
- rbsA (b3749), ribose ABC transporter - putative ATP binding subunit: strong evidence
- ybeD (b0631), conserved protein: strong evidence
- rbsC (b3750), ribose ABC transporter - membrane subunit: strong evidence
- cvpA (b2313), membrane protein required for colicin V production: strong evidence
- nfuA (b3414), iron-sulfur cluster scaffold protein: weak evidence
- ssuE (b0937), NAD(P)H-dependent FMN reductase: strong evidence
- ssuD (b0935), alkanesulfonate monooxygenase, FMNH2-dependent: strong evidence
- hyaA (b0972), hydrogenase 1, small subunit: strong evidence
- ssuA (b0936), aliphatic sulfonate ABC transporter - periplasmic binding protein: strong evidence
- ssuC (b0934), aliphatic sulfonate ABC transporter - membrane subunit: strong evidence
- ssuB (b0933), aliphatic sulfonate ABC transporter - ATP binding subunit: strong evidence
- ccp, cytochrome c peroxidase: strong evidence
- fimA (b4314), major type 1 subunit fimbrin (pilin): strong evidence
- fimB (b4312), regulator for fimA: strong evidence
- fimC (b4316), periplasmic chaperone, required for type 1 fimbriae: strong evidence
- fimD (b4317), FimD monomer: strong evidence
- fimE (b4313), regulator for fimA: strong evidence
- fimF (b4318), fimbrial morphology: strong evidence
- fimG (b4319), fimbrial morphology: strong evidence
- fimH (b4320), minor fimbrial subunit, D-mannose specific adhesin: strong evidence
- fimI (b4315), fimbrial protein: strong evidence
- acrR (b0464), AcrR DNA-binding transcriptional repressor: weak evidence
- b2591, 16S ribosomal RNA: weak evidence
- b2590, tRNA-Glu: weak evidence
- fumA (b1612), fumarase A monomer: strong evidence
- fumB (b4122), fumarase B monomer: strong evidence
- fumC (b1611), fumarase C monomer: strong evidence
- acrB (b0462), AcrAB-TolC multidrug efflux system - permease subunit: strong evidence
- envZ (b3404), EnvZ: strong evidence
- b1032, tRNA-Ser: weak evidence
- b0201, 16S ribosomal RNA: strong evidence
- acrD (b2470), AcrAD-TolC multidrug efflux system - permease subunit: weak evidence
- acrE (b3265), AcrEF-TolC multidrug efflux system - membrane fusion protein: weak evidence
- zwf (b1852), glucose 6-phosphate-1-dehydrogenase: strong evidence
- mtnN (b0159), 5'-methylthioadenosine/S-adenosylhomocysteine nucleosidase: strong evidence
- mqsR (b3022), mRNA interferase, toxin of the MqsR-MqsA toxin-antitoxin system: strong evidence
- yccA (b0970), putative carrier/transport protein; substrate or modulator of FtsH-mediated proteolysis: strong evidence
- mqsA (b3021), MqsA antitoxin of the MqsRA toxin-antitoxin system and DNA-binding transcriptional repressor: strong evidence
- cydA (b0733), cytochrome bd-I terminal oxidase subunit I: strong evidence
- cydB (b0734), cytochrome bd-I terminal oxidase subunit II: strong evidence
- cydC (b0886), glutathione / L-cysteine efflux transporter - CydC subunit: strong evidence
- cydD (b0887), glutathione / L-cysteine efflux transporter - CydD subunit: strong evidence
- tdh (b3616), Tdh: strong evidence
- b2348, tRNA-Arg: weak evidence
- symE (b4347), toxin-like protein of the SOS response: weak evidence
- acs (b4069), acetyl-CoA synthetase (AMP-forming): strong evidence
- mngR (b0730), MngR: weak evidence
- mngB (b0732), α-mannosidase: strong evidence
- b4429, ncRNA: strong evidence
- garL (b3126), alpha-dehydro-beta-deoxy-D-glucarate aldolase: weak evidence
- garK (b3124), glycerate kinase I: weak evidence
- nrfF (b4075), activator of formate-dependent nitrite reductase complex: strong evidence
- nrfG (b4076), NrfG: strong evidence
- nrfD (b4073), formate dependent nitrate reductase - NrfD subunit: strong evidence
- nrfE (b4074), formate-dependent nitrite reductase; possible assembly function: strong evidence
- lon (b0439), Lon: strong evidence
- nrfC (b4072), formate-dependent nitrite reductase, 4Fe-4S subunit: strong evidence
- b4427, ncRNA: strong evidence
- nrfA (b4070), formate dependent nitrite reductase - NrfA subunit: strong evidence
- yegR (b2085), predicted protein: strong evidence
- fliJ (b1942), flagellar biosynthesis protein FliJ: weak evidence
- garR (b3125), tartronate semialdehyde reductase: weak evidence
- garP (b3127), galactarate / glucarate / glycerate transporter GarP: weak evidence
- b0216, tRNA-Asp: weak evidence
- pdeL, DNA-binding transcriptional regulator/c-di-GMP phosphodiesterase PdeL: strong evidence
- cbl (b1987), Cbl DNA-binding transcriptional activator: strong evidence
- zntA (b3469), zinc, cadmium and lead efflux system: strong evidence
- soxR (b4063), SoxR DNA-binding transcriptional dual regulator: strong evidence
- soxS (b4062), SoxS DNA-binding transcriptional dual regulator: strong evidence
- aceK (b4016), AceK: strong evidence
- b0745, tRNA-Lys: weak evidence
- aceB (b4014), malate synthase A: strong evidence
- aceA (b4015), isocitrate lyase monomer: strong evidence
- aceF (b0115), AceF: strong evidence
- aceE (b0114), subunit of E1p component of pyruvate dehydrogenase complex: strong evidence
- rihB (b2162), ribonucleoside hydrolase 2 (pyrimidine-specific): strong evidence
- lysO, L-lysine/thialysine exporter: strong evidence
- lysA (b2838), LysA: weak evidence
- lysC (b4024), LysC: strong evidence
- lysP (b2156), lysine:H+ symporter: strong evidence
- lysR (b2839), LysR DNA-binding transcriptional dual regulator: weak evidence
- lysU (b4129), lysyl-tRNA synthetase: strong evidence
- rpmI (b1717), 50S ribosomal subunit protein L35: strong evidence
- ansB (b2957), AnsB: strong evidence
- b2691, tRNA-Arg: weak evidence
- b2692, tRNA-Arg: weak evidence
- b2693, tRNA-Arg: weak evidence
- b2694, tRNA-Arg: weak evidence
- b2695, tRNA-Ser: weak evidence
- pth (b1204), peptidyl-tRNA hydrolase: strong evidence
- pta (b2297), Pta: strong evidence
- zinT (b1973), cadmium-induced cadmium binding protein: strong evidence
- lacI (b0345), LacI DNA-binding transcriptional repressor: strong evidence
- lacY (b0343), lactose / melibiose:H+ symporter LacY: strong evidence
- lacZ (b0344), β-galactosidase monomer: strong evidence
- mpl (b4233), UDP-N-acetylmuramate:L-alanyl-γ-D-glutamyl-meso-diaminoheptanedioate-D-alanine ligase/UDP-N-acetylmuramate:L-alanyl-γ-D-glutamyl-meso-diaminopimelate ligase: strong evidence
- b3855, 5S ribosomal RNA: strong evidence
- b3854, 23S ribosomal RNA: strong evidence
- atpI (b3739), AtpI: strong evidence
- atpH (b3735), ATP synthase F1 complex - delta subunit: strong evidence
- b2588, 5S ribosomal RNA: weak evidence
- b2589, 23S ribosomal RNA: weak evidence
- b3853, tRNA-Ala: strong evidence
- b3852, tRNA-Ile: strong evidence
- atpC (b3731), ATP synthase F1 complex - epsilon subunit: strong evidence
- atpB (b3738), ATP synthase F0 complex - a subunit: strong evidence
- atpA (b3734), ATP synthase F1 complex - alpha subunit: strong evidence
- atpG (b3733), ATP synthase F1 complex - gamma subunit: strong evidence
- atpF (b3736), ATP synthase F0 complex - b subunit: strong evidence
- atpE (b3737), ATP synthase Fo complex subunit c: strong evidence
- atpD (b3732), ATP synthase F1 complex - beta subunit: strong evidence
- tnaA (b3708), tryptophanase: strong evidence
- tnaC (b3707), tna operon leader peptide: strong evidence
- ybdZ (b4511), MbtH-like protein that enhances the catalytic function of EntF: strong evidence
- hemN (b3867), coproporphyrinogen III dehydrogenase: strong evidence
- hemB (b0369), porphobilinogen synthase: strong evidence
- hyi (b0508), hydroxypyruvate isomerase: weak evidence
- hemA (b1210), glutamyl-tRNA reductase: strong evidence
- hemF (b2436), coproporphyrinogen III oxidase: strong evidence
- ybdN (b0602), conserved protein: weak evidence
- ftsH (b3178), ATP-dependent zinc metalloprotease FtsH: strong evidence
- nanK (b3222), N-acetylmannosamine kinase: strong evidence
- asr (b1597), acid shock protein: strong evidence
- nanA (b3225), N-acetylneuraminate lyase: strong evidence
- nanE (b3223), predicted N-acetylmannosamine-6-phosphate epimerase: strong evidence
- nanY, 2,7-anhydro-N-acetylneuraminate hydratase: strong evidence
- ariR (b1166), regulator of acid resistance, influenced by indole: strong evidence
- slmA (b3641), cell division inhibitor, nucleoid occlusion: weak evidence
- nanQ, N-acetylneuraminate anomerase: strong evidence
- nanT (b3224), N-acetylneuraminate:H+ symporter: strong evidence
- dgoK (b3693), 2-dehydro-3-deoxygalactonate kinase: strong evidence
- dgoD (b4478), D-galactonate dehydratase: strong evidence
- dgoA (b4477), 2-oxo-3-deoxygalactonate 6-phosphate aldolase: strong evidence
- sbcC (b0397), ATP-dependent dsDNA exonuclease: weak evidence
- trmD (b2607), tRNA m1G37 methyltransferase: strong evidence
- sbcD (b0398), ATP-dependent dsDNA exonuclease: weak evidence
- trmH (b3651), tRNA (Gm18) 2'-O-methyltransferase: strong evidence
- dgoT (b3691), galactonate transporter: strong evidence
- dgoR (b4479), predicted DNA-binding transcriptional regulator: strong evidence
- ybjC (b0850), predicted inner membrane protein: strong evidence
- ybjN (b0853), predicted oxidoreductase: strong evidence
- iraM (b1160), inhibitor of σS proteolysis: strong evidence
- iraD (b4326), inhibitor of σS proteolysis: strong evidence
- valS (b4258), valyl-tRNA synthetase: strong evidence
- b1975, tRNA-Ser: weak evidence
- iraP (b0382), anti-adaptor protein for σS stabilization: strong evidence
- b1977, tRNA-Asn: weak evidence
- astA (b1747), arginine succinyltransferase: weak evidence
- astB (b1745), N-succinylarginine dihydrolase: weak evidence
- astC (b1748), succinylornithine transaminase: weak evidence
- astD (b1746), aldehyde dehydrogenase: weak evidence
- astE (b1744), succinylglutamate desuccinylase: weak evidence
- yjjQ (b4365), predicted DNA-binding transcriptional regulator: strong evidence
- pntB (b1602), pyridine nucleotide transhydrogenase, β subunit: weak evidence
- pntA (b1603), pyridine nucleotide transhydrogenase, α subunit: weak evidence
- yhjX (b3547), inner membrane protein - predicted transporter: strong evidence
- tpiA (b3919), triose phosphate isomerase monomer: strong evidence
- malX (b1621), MalX PTS permease: strong evidence
- malY (b1622), bifunctional β-cystathionase, PLP-dependent and regulator of maltose regulon: strong evidence
- malT (b3418), MalT transcriptional activator: strong evidence
- malS (b3571), α-amylase: strong evidence
- malP (b3417), maltodextrin phosphorylase monomer: strong evidence
- malQ (b3416), amylomaltase/amylomaltase/amylomaltase: strong evidence
- malM (b4037), maltose regulon periplasmic protein: weak evidence
- malK (b4035), maltose ABC transporter - ATP binding subunit: weak evidence
- malH, ncRNA: strong evidence
- malI (b1620), MalI DNA-binding transcriptional repressor: strong evidence
- malF (b4033), maltose ABC transporter - membrane subunit: strong evidence
- malG (b4032), maltose ABC transporter - membrane subunit: strong evidence
- malE (b4034), maltose ABC transporter - periplasmic binding protein: strong evidence
- b4438, ncRNA: strong evidence
- b4439, ncRNA: strong evidence
- b4432, ncRNA: strong evidence
- b4436, ncRNA: strong evidence
- b4437, ncRNA: strong evidence
- b4435, ncRNA: strong evidence
- csgG (b1037), curli secretion channel: strong evidence
- csgF (b1038), curli assembly component: strong evidence
- csgE (b1039), curli transport specificity factor: strong evidence
- csgD (b1040), CsgD DNA-binding transcriptional dual regulator: strong evidence
- csgC (b1043), putative curli production protein: strong evidence
- csgB (b1041), curlin, minor subunit: strong evidence
- csgA (b1042), curlin, major subunit: strong evidence
- actP (b4067), acetate/glycolate:cation symporter: strong evidence
- hha (b0460), haemolysin expression modulating protein: strong evidence
- mntH (b2392), Mn2+ / Fe2+: H+ symporter MntH: strong evidence
- mgtS, small protein MgtS: strong evidence
- mgtL (b4702), predicted leader peptide: strong evidence
- mgtA (b4242), Mg2+ / Ni2+ transporting ATPase: strong evidence
- mntS (b4705), small protein MntS: strong evidence
- azuC (b4663), small membrane protein: strong evidence
- hicA (b4532), toxin of the HicA-HicB toxin-antitoxin system: strong evidence
- secB (b3609), SecB: strong evidence
- ilvY (b3773), IlvY DNA-binding transcriptional dual regulator: strong evidence
- tsaE (b4168), protein involved in threonylcarbamoyladenosine biosynthesis: strong evidence
- secG (b3175), SecG: strong evidence
- ilvM (b3769), IlvM: strong evidence
- ilvL (b3766), ilvGEDA operon leader peptide: strong evidence
- ilvN (b3670), acetohydroxy acid synthase I, small subunit: strong evidence
- ilvI (b0077), IlvI: strong evidence
- ilvH (b0078), IlvH: strong evidence
- ilvE (b3770), IlvE: strong evidence
- ilvD (b3771), IlvD: strong evidence
- ilvG (b4488), pseudo: strong evidence
- ilvA (b3772), IlvA: strong evidence
- ilvC (b3774), ketol-acid reductoisomerase (NADP(+)): strong evidence
- ilvB (b3671), acetohydroxy acid synthase I, large subunit: strong evidence
- hfq (b4172), RNA-binding protein that affects many cellular processes; homolog of mammalian Sm/Sm-like proteins: strong evidence
- allE (b0515), S-ureidoglycine aminohydrolase: weak evidence
- allD (b0517), ureidoglycolate dehydrogenase: weak evidence
- allC (b0516), allantoate amidohydrolase monomer: weak evidence
- allB (b0512), allantoinase monomer: strong evidence
- ugpE (b3451), glycerol-3-phosphate ABC transporter - membrane subunit: strong evidence
- gfcA (b0987), predicted protein: strong evidence
- ugpA (b3452), glycerol-3-phosphate ABC transporter - membrane subunit: strong evidence
- ugpB (b3453), glycerol-3-phosphate ABC transporter - periplasmic binding protein: strong evidence
- ugpC (b3450), glycerol-3-phosphate ABC transporter -  ATP binding subunit: strong evidence
- emrA (b2685), EmrAB-TolC multidrug efflux transport system - membrane fusion protein: strong evidence
- emrB (b2686), EmrAB-TolC multidrug efflux transport system - membrane subunit: strong evidence
- ugpQ (b3449), glycerophosphodiester phosphodiesterase, cytosolic: strong evidence
- pcnB (b0143), poly(A) polymerase I: strong evidence
- yibN (b3611), predicted rhodanese-related sulfurtransferase: strong evidence
- panC (b0133), pantothenate synthetase monomer: strong evidence
- pck (b3403), phosphoenolpyruvate carboxykinase (ATP): strong evidence
- panF (b3258), pantothenate:Na+ symporter: strong evidence
- tatD (b4483), ssDNA/RNA  exonuclease, 3' → 5' specific: strong evidence
- rbsK (b3752), ribokinase: strong evidence
- ysgA (b3830), predicted hydrolase: weak evidence
- lsrK (b1511), autoinducer-2 kinase: weak evidence
- rbsB (b3751), ribose ABC transporter - putative periplasmic binding protein: strong evidence
- rbsD (b3748), ribose pyranase: strong evidence
- b2911, ncRNA: strong evidence
- lsrR (b1512), LsrR: weak evidence
- rbsR (b3753), RbsR DNA-binding transcriptional dual regulator: strong evidence
- spy (b1743), ATP-independent periplasmic chaperone: strong evidence
- dapA (b2478), 4-hydroxy-tetrahydrodipicolinate synthase: strong evidence
- lolA (b0891), periplasmic chaperone, effects translocation of lipoproteins from inner membrane to outer: strong evidence
- dapB (b0031), 4-hydroxy-tetrahydrodipicolinate reductase: strong evidence
- dapE (b2472), N-succinyl-L-diaminopimelate desuccinylase subunit: strong evidence
- dapD (b0166), tetrahydrodipicolinate succinylase: strong evidence
- dapF (b3809), diaminopimelate epimerase: strong evidence
- ybiB (b0800), predicted transferase/phosphorylase: weak evidence
- b2864, tRNA-Gly: weak evidence
- arsB (b3502), ArsB: strong evidence
- frlA (b3370), fructoselysine / psicoselysine transporter: weak evidence
- frlB (b3371), fructoselysine 6-phosphate deglycase monomer: weak evidence
- frlC (b4474), fructoselysine 3-epimerase: weak evidence
- frlD (b3374), fructoselysine 6-kinase: weak evidence
- cpxQ, ncRNA: strong evidence
- cpxP (b4484), regulator of the Cpx response and possible chaperone involved in resistance to extracytoplasmic stress: strong evidence
- cpxR (b3912), CpxR transcriptional dual regulator: weak evidence
- frlR (b3375), predicted DNA-binding transcriptional regulator: strong evidence
- cpxA (b3911), CpxA sensory histidine kinase: weak evidence
- dinB (b0231), DNA polymerase IV (Y-family DNA polymerase; translesion DNA synthesis): weak evidence
- recJ (b2892), RecJ: strong evidence
- recN (b2616), protein used in recombination and DNA repair: weak evidence
- recO (b2565), protein interacts with RecR and possibly RecF proteins: strong evidence
- recB (b2820), RecB: strong evidence
- recC (b2822), RecC: strong evidence
- recA (b2699), DNA strand exchange and recombination protein with protease and nuclease activity: strong evidence
- recF (b3700), ssDNA and dsDNA binding,  ATP binding: strong evidence
- recG (b3652), RecG DNA helicase: strong evidence
- recD (b2819), RecD: strong evidence
- recX (b2698), regulatory protein RecX; inhibitor of RecA: strong evidence
- ispH (b0029), 1-hydroxy-2-methyl-2-(E)-butenyl 4-diphosphate reductase: strong evidence
- recQ (b3822), ATP-dependent DNA helicase: weak evidence
- ispA (b0421), geranyl diphosphate synthase/farnesyl diphosphate synthase: weak evidence
- pspF (b1303), PspF transcriptional dual regulator: strong evidence
- tatA (b3836), TatA: strong evidence
- tatC (b3839), TatC: strong evidence
- tatB (b3838), TatB: strong evidence
- gntK (b3437), GntK: strong evidence
- dinF (b4044), DinF MATE Transporter: strong evidence
- gph (b3385), phosphoglycolate phosphatase: strong evidence
- guaB (b2508), GuaB: strong evidence
- guaA (b2507), GMP synthetase: strong evidence
- dinJ (b0226), DinJ antitoxin of YafQ-DinJ toxin-antitoxin system and DNA-binding transcriptional repressor: weak evidence
- dinI (b1061), DNA damage-inducible protein I: strong evidence
- b1909, tRNA-Leu: weak evidence
- cadA (b4131), CadA: strong evidence
- cadB (b4132), cadaverine:H+ symporter/lysine:cadaverine antiporter: strong evidence
- gntX (b3413), protein involved in utilization of DNA as a carbon source: weak evidence
- dinQ (b4613), toxic inner membrane peptide DinQ: strong evidence
- gpt (b0238), Gpt: weak evidence
- yceJ (b1057), predicted cytochrome b561: strong evidence
- yceI (b1056), predicted protein: strong evidence
- gntP (b4321), gluconate / fructuronate  transporter GntP: strong evidence
- gntU (b4476), gluconate transporter GntU: strong evidence
- gntT (b3415), gluconate transporter GntT: strong evidence
- hyaB (b0973), hydrogenase 1, large subunit: strong evidence
- ubiX (b2311), 3-octaprenyl-4-hydroxybenzoate decarboxylase together with UbiG: strong evidence
- hyaC (b0974), hydrogenase 1, b-type cytochrome subunit: strong evidence
- bhsA (b1112), outer membrane protein involved in copper permeability, stress resistance and biofilm formation: strong evidence
- greA (b3181), transcription elongation factor GreA: strong evidence
- ubiH (b2907), 2-octaprenyl-6-methoxyphenol hydroxylase: strong evidence
- ubiI (b2906), 2-octaprenylphenol hydroxylase: strong evidence
- ubiG (b2232), UbiG: strong evidence
- cfa (b1661), cyclopropane fatty acyl phospholipid synthase: strong evidence
- ubiC (b4039), chorismate lyase: weak evidence
- ubiA (b4040), 4-hydroxybenzoate octaprenyltransferase: weak evidence
- ymiC, protein YmiC: strong evidence
- glrK (b2556), GlrK sensory histidine kinase: strong evidence
- hyaD (b0975), protein involved in processing of HyaA and HyaB proteins: strong evidence
- hyaE (b0976), protein involved in quality control of HyaA: strong evidence
- ascF (b2715), AscF: strong evidence
- ascB (b2716), 6-phospho-β-glucosidase; cryptic: strong evidence
- miaA (b4171), tRNA(i6A37) synthase: strong evidence
- ivbL (b3672), ilvB operon leader peptide: strong evidence
- ymgC (b1167), protein involved in biofilm formation: strong evidence
- ymgA (b1165), protein involved in biofilm formation: strong evidence
- alsE (b4085), allulose-6-phosphate 3-epimerase: strong evidence
- alsB (b4088), D-allose ABC transporter - periplasmic binding protein: strong evidence
- alsC (b4086), D-allose ABC transporter - membrane subunit: strong evidence
- ptrA (b2821), protease III: strong evidence
- galT (b0758), galactose-1-phosphate uridylyltransferase: strong evidence
- galP (b2943), galactose:H+ symporter: strong evidence
- galR (b2837), GalR DNA-binding transcriptional dual regulator: strong evidence
- galS (b2151), GalS DNA-binding transcriptional dual regulator: strong evidence
- efp (b4147), protein chain elongation factor EF-P: weak evidence
- galE (b0759), UDP-glucose 4-epimerase monomer: strong evidence
- galM (b0756), galactose-1-epimerase: strong evidence
- galK (b0757), galactokinase: strong evidence
- gabT (b2662), 4-aminobutyrate aminotransferase monomer: strong evidence
- hipA (b1507), serine/threonine kinase HipA: strong evidence
- gabP (b2663), 4-aminobutyrate:H+ symporter: strong evidence
- hipB (b1508), HipB: strong evidence
- gabD (b2661), succinate-semialdehyde dehydrogenase (NADP(+)) GabD: strong evidence
- plaR, DNA-binding transcriptional repressor PlaR: strong evidence
- yhaV (b3130), YhaV toxic endonuclease: strong evidence
- hofC (b0106), protein transport protein HofC: weak evidence
- hofB (b0107), protein involved in plasmid replication: weak evidence
- tpr (b1229), predicted protamine-like protein: strong evidence
- tpx (b1324), lipid hydroperoxide peroxidase: strong evidence
- cdd (b2143), Cdd: strong evidence
- yoaG (b1796), predicted protein: strong evidence
- yoaE (b1816), predicted inner membrane protein: strong evidence
- ygcB (b2761), CRISPR-associated endonuclease/helicase Cas3: weak evidence
- prpR (b0330), PrpR DNA-binding transcriptional dual regulator: weak evidence
- clpX (b0438), ClpX: strong evidence
- clpP (b0437), ClpP: strong evidence
- clpA (b0882), ClpA: strong evidence
- clpB (b2592), ClpB chaperone: strong evidence
- rpiR (b4089), AlsR DNA-binding transcriptional repressor: strong evidence
- plsX (b1090), fatty acid/phospholipid synthesis protein: strong evidence
- rpiB (b4090), allose-6-phosphate isomerase / ribose-5-phosphate isomerase B monomer: strong evidence
- hypF (b2712), hydrogenase maturation protein, carbamoyltransferase: strong evidence
- crr (b2417), Enzyme IIAGlc; Crr: strong evidence
- crp (b3357), CRP transcriptional dual regulator: strong evidence
- yjcH (b4068), conserved inner membrane protein: strong evidence
- rfe (b3784), UDP-N-acetylglucosamine--undecaprenyl-phosphate N-acetylglucosaminephosphotransferase: weak evidence
- oxc (b2373), oxalyl-CoA decarboxylase: strong evidence
- mprA (b2684), MprA: strong evidence
- b3274, 5S ribosomal RNA: strong evidence
- b3277, tRNA-Ile: strong evidence
- b3276, tRNA-Ala: strong evidence
- b3273, tRNA-Thr: strong evidence
- b3272, 5S ribosomal RNA: strong evidence
- b3278, 16S ribosomal RNA: strong evidence
- uxuA (b4322), D-mannonate dehydratase: strong evidence
- nlpD (b2742), NlpD divisome associated factor; activates peptidoglycan hydrolase: strong evidence
- thyA (b2827), thymidylate synthase: strong evidence
- cbpA (b1000), CbpA monomer: strong evidence
- cbpM (b0999), chaperone modulator protein CbpM: strong evidence
- gmk (b3648), guanylate kinase: strong evidence
- mzrA (b3096), MzrA: strong evidence
- mhpR (b0346), MhpR transcriptional activator: strong evidence
- mhpC (b0349), 2-hydroxy-6-ketonona-2,4-dienedioate hydrolase: strong evidence
- mhpB (b0348), 3-(2,3-dihydroxyphenyl)propionate dioxygenase monomer: strong evidence
- mhpA (b0347), 3-(3-hydroxyphenyl)propionate 2-hydroxylase: strong evidence
- mhpF (b0351), acetaldehyde dehydrogenase 2: strong evidence
- mhpE (b0352), 4-hydroxy-2-ketovalerate aldolase: strong evidence
- mhpD (b0350), 2-hydroxypentadienoate hydratase: strong evidence
- damX (b3388), cell division protein DamX: strong evidence
- napG (b2205), ferredoxin-type protein: strong evidence
- napF (b2208), ferredoxin-type protein: strong evidence
- napD (b2207), signal peptide-binding chaperone for NapA: strong evidence
- napC (b2202), periplasmic nitrate reductase, cytochrome c protein: strong evidence
- napB (b2203), subunit of periplasmic nitrate reductase, cytochrome c550 protein: strong evidence
- napA (b2206), large subunit of periplasmic nitrate reductase, molybdoprotein: strong evidence
- napH (b2204), ferredoxin-type protein: strong evidence
- dut (b3640), Dut: weak evidence
- ybhS (b0793), YbhS: weak evidence
- ybhR (b0792), YbhR: weak evidence
- ybhL (b0786), predicted inner membrane protein: strong evidence
- ybhG (b0795), predicted membrane fusion protein: weak evidence
- ybhF (b0794), YbhF: weak evidence
- mlc (b1594), Mlc DNA-binding transcriptional repressor: strong evidence
- fur (b0683), Fur: strong evidence
- b1911, tRNA-Gly: weak evidence
- rutR (b1013), RutR DNA-binding transcriptional dual regulator: strong evidence
- glgB (b3432), 1,4-α-glucan branching enzyme: strong evidence
- glgC (b3430), GlgC: strong evidence
- dgcN, diguanylate cyclase DgcN: strong evidence
- glgP (b3428), GlgP: strong evidence
- dgcT, putative diguanylate cyclase DgcT: strong evidence
- dgcZ (b1535), diguanylate cyclase: strong evidence
- wcaA (b2059), predicted colanic acid biosynthesis glycosyl transferase: strong evidence
- wcaB (b2058), predicted colanic acid biosynthesis acyl transferase: strong evidence
- dsbA (b3860), protein disulfide oxidoreductase - DsbAreduced: strong evidence
- dsbC (b2893), DsbC monomer: strong evidence
- b4408, ncRNA: strong evidence
- dsbE (b2195), thiol:disulfide oxidoreductase CcmG: strong evidence
- focA (b0904), formate channel FocA: strong evidence
- ebgA (b3076), evolved β-D-galactosidase, α subunit; cryptic gene: weak evidence
- ebgC (b3077), evolved β-D-galactosidase, β subunit; cryptic gene: weak evidence
- ampC (b4150), β-lactamase; penicillin resistance: strong evidence
- pssA (b2585), PssA: strong evidence
- ampG (b0433), muropeptide:H+ symporter: strong evidence
- b4413, ncRNA: strong evidence
- b4414, ncRNA: strong evidence
- yafN (b0232), antitoxin of the YafO-YafN toxin-antitoxin system: strong evidence
- yafO (b0233), ribosome-dependent mRNA interferase, toxin of the YafO-YafN toxin-antitoxin system: strong evidence
- ycfS (b1113), L,D-transpeptidase YcfS: strong evidence
- flgC (b1074), flagellar basal-body rod protein FlgC: strong evidence
- flgB (b1073), flagellar basal-body rod protein FlgB: strong evidence
- flgA (b1072), flagellar biosynthesis; assembly of basal-body periplasmic P ring: weak evidence
- flgG (b1078), flagellar basal-body rod protein FlgG: strong evidence
- flgF (b1077), flagellar basal-body rod protein FlgF: strong evidence
- flgE (b1076), flagellar hook protein FlgE: strong evidence
- flgD (b1075), flagellar biosynthesis, initiation of hook assembly: strong evidence
- lptD (b0054), outer membrane lipopolysaccharide transport and assembly complex - LptD subunit: strong evidence
- flgJ (b1081), FlgJ: strong evidence
- gsk (b0477), inosine/guanosine kinase: strong evidence
- flgH (b1079), flagellar L-ring protein FlgH; basal-body outer-membrane L (lipopolysaccharide layer) ring protein: strong evidence
- yafP (b0234), predicted acyltransferase with acyl-CoA N-acyltransferase domain: strong evidence
- flgN (b1070), flagellar biosynthesis protein FlgN: weak evidence
- lptB (b3201), LptB: strong evidence
- lptC (b3199), LptC: strong evidence
- b0244, tRNA-Thr: weak evidence
- yjbG (b4028), conserved protein: strong evidence
- yjbF (b4027), predicted lipoprotein: strong evidence
- yjbE (b4026), predicted protein: strong evidence
- mreB (b3251), MreB: strong evidence
- mreC (b3250), MreC: strong evidence
- b4707, ncRNA: strong evidence
- mreD (b3249), MreD: strong evidence
- yjbH (b4029), predicted porin: strong evidence
- fdnH (b1475), formate dehydrogenase N, β subunit: strong evidence
- bssS (b1060), regulator of biofilm formation: strong evidence
- ychQ (b1213), predicted transcriptional regulator: strong evidence

Regulon: rpoD regulon
Regulator gene: b3067, RNA polymerase sigma factor RpoD
